MNXR206560: reaction in the MetaNetX namespace

Reaction: UDP + Lactosylceramide (d18:1/12:0) = UDP-alpha-D-galactose + (3R,4S,5S,6R)-2-{[(4E)-2-amino-3-hydroxyoctadec-4-en-1-yl]oxy}-6-(hydroxymethyl)oxane-3,4,5-triol
Not balanced or not checked.
Compounds:
- UDP (MNXM1102128; chebi:58223), C9H11N2O12P2, charge -3, SMILES O=C1C=CN([C@@H]2O[C@H](COP(=O)([O-])OP(=O)([O-])[O-])[C@@H](O)[C@H]2O)C(=O)N1
- Lactosylceramide (d18:1/12:0) (MNXM1370435; chebi:89446), C42H79NO13, charge 0, SMILES CCCCCCCCCCCCC/C=C/[C@@H](O)[C@H](CO[C@@H]1O[C@H](CO)[C@@H](O[C@@H]2O[C@H](CO)[C@H](O)[C@H](O)[C@H]2O)[C@H](O)C1O)NC(=O)CCCCCCCCCCC
- UDP-alpha-D-galactose (MNXM1104754; chebi:66914), C15H22N2O17P2, charge -2, SMILES O=C1C=CN([C@@H]2O[C@H](COP(=O)([O-])OP(=O)([O-])O[C@H]3O[C@H](CO)[C@H](O)[C@H](O)[C@H]3O)[C@@H](O)[C@H]2O)C(=O)N1
- (3R,4S,5S,6R)-2-{[(4E)-2-amino-3-hydroxyoctadec-4-en-1-yl]oxy}-6-(hydroxymethyl)oxane-3,4,5-triol (MNXM1371888; chebi:185325), C24H47NO7, charge 0, SMILES CCCCCCCCCCCCC/C=C/C(O)C(N)COC1O[C@H](CO)[C@@H](O)[C@H](O)[C@H]1O

The same reaction in each source database:
- VMH RE2680C: UDP-D-galactose(2-) + D-glucosyl-N-acylsphingosine => h + UDP + beta-D-Galactosyl-1,4-beta-D-glucosylceramide
- VMH RE2680G: UDP-D-galactose(2-) + D-glucosyl-N-acylsphingosine => h + UDP + beta-D-Galactosyl-1,4-beta-D-glucosylceramide
